Target: PYCR1
Organism: Homo sapiens
Identifier: P32322
Protein name: Pyrroline-5-carboxylate reductase 1, mitochondrial

Regulation collected from pathway and interaction resources:
1. Signalling regulators without a cited paper, each acts on PYCR1: CDK2 [HPRD, PhosphoSite, iPTMnet]
2. Signalling regulators without a cited paper, each activates PYCR1: NPR2 [Wang]
3. hsa-miR-2355 targets the mRNA of PYCR1 [miRTarBase; PMID 34239351]
4. Phosphorylation at Ser301 by CDK2 [PhosphoSite]
5. Phosphorylation at Ser303 by CDK2 [HPRD, PhosphoSite]
6. Binding partners, no direction known: PYCR1 [HINT, IntAct; PMID 16730026, 2722838, 28258219, 33109600, 36713721, 38411104]

Intercellular roles and location: intracellular